crkl (ZFIN:ZDB-GENE-040426-2951)
Organism: Danio rerio
Type: Gene Ontology causal activity model

Annotated activities:
- crkl acts causally upstream of or within myoblast fusion [PMID 17670792]
- crkl acts causally upstream of or within pronephros morphogenesis [PMID 28121514]
Other statements:
- crkl has no recorded location [GO_REF:0000015]